Organism: Homo sapiens

Regulation collected from pathway and interaction resources:
PBX1 (Pre-B-cell leukemia transcription factor 1) activates [this gene product] [BioGRID, HINT, HPRD, LMPID, Lit-BM-17, SIGNOR, SPIKE; PMID 10052460, 9482740, 17145710]
HMGB1 (High mobility group protein B1) activates [this gene product] [SIGNOR; PMID 8890171]
PKNOX1 (Homeobox protein PKNOX1) activates [this gene product] [SIGNOR; PMID 9482740]
RARA (Retinoic acid receptor alpha) acts on [this gene product] [SPIKE; PMID 16081280]
[this gene product] ([this gene product]) induces transcription of [this gene product] [ExTRI, Pavlidis2021; PMID 10381567, 9218805]
PBX1 (Pre-B-cell leukemia transcription factor 1) induces transcription of [this gene product] [Pavlidis2021, TRRUST, DoRothEA confidence D; PMID 17131398, 9218805]
AR (Androgen receptor) regulates transcription of [this gene product] [HTRIdb; PMID 20610535]
E2F4 (Transcription factor E2F4) regulates transcription of [this gene product] [HTRIdb; PMID 17531812]
POU2F1 (POU domain, class 2, transcription factor 1) induces transcription of [this gene product] [ExTRI, NTNU.Curated; PMID 22718759]
RXRA (Retinoic acid receptor RXR-alpha) induces transcription of [this gene product] [TFactS; PMID 16038797]
SOX2 (Transcription factor SOX-2) induces transcription of [this gene product] [ExTRI, NTNU.Curated; PMID 22718759]
hsa-let-7g targets the mRNA of [this gene product] [miRTarBase; PMID 32102121]
hsa-miR-130a targets the mRNA of [this gene product] [miRTarBase; PMID 31432140]
Small molecules without a cited paper, each acts on [this gene product]: 444795 [CancerDrugsDB]

Intercellular roles and location: intracellular

Target: HOXB1
Identifier: P14653
Protein name: Homeobox protein Hox-B1